Protoporphyrin-IX biosynthesis in Acidothermus cellulolyticus (strain ATCC 43068 / DSM 8971 / 11B)

Class: Porphyrin-containing compound metabolism

Sub-pathway: 5-aminolevulinate from L-glutamyl-tRNA(Glu)
Step 1 of 2: Glutamyl-tRNA reductase, gene hemA (Acel_0238), UniProt A0LRF2, EC 1.2.1.70
  (S)-4-amino-5-oxopentanoate + tRNA(Glu) + NADP(+) = L-glutamyl-tRNA(Glu) + NADPH + H(+) [RHEA:12344]
  Evidence for the pathway: by sequence model
Step 2 of 2: Glutamate-1-semialdehyde 2,1-aminomutase, gene hemL (Acel_0231), UniProt A0LRE5, EC 5.4.3.8
  (S)-4-amino-5-oxopentanoate = 5-aminolevulinate [RHEA:14265]
  Cofactors: pyridoxal 5'-phosphate
  Location: Cytoplasm
  Evidence for the pathway: by sequence model

Sub-pathway: coproporphyrinogen-III from 5-aminolevulinate
Step 2 of 4: Porphobilinogen deaminase, gene hemC (Acel_0237), UniProt A0LRF1, EC 2.5.1.61
  4 porphobilinogen + H2O = hydroxymethylbilane + 4 NH4(+) [RHEA:13185]
  Cofactors: dipyrromethane
  Function: Tetrapolymerization of the monopyrrole PBG into the hydroxymethylbilane pre-uroporphyrinogen in several discrete steps.
  Evidence for the pathway: by sequence model
Step 4 of 4: Uroporphyrinogen decarboxylase, gene hemE (Acel_1382), UniProt A0LUP4, EC 4.1.1.37
  uroporphyrinogen III + 4 H(+) = coproporphyrinogen III + 4 CO2 [RHEA:19865]
  Location: Cytoplasm
  Evidence for the pathway: by sequence model
